Caption: Dilated cardiomyopathy. Schematic representation of the primary pathway of cardiomyocyte mitochondrial dysfunction, which induces dilated cardiomyopathy (DCM). Metabolic imbalance, ROS overproduction and dysregulation of Ca2+ homeostasis are key changes inducing dilated cardiomyopathy. These overall changes cause increased mitochondrial fission events and activation of cardiomyocyte apoptosis. Voltage-dependent anion-selective channel proteins (VDAC), Mitochondrial Calcium Uniporter Complex (MCUC), Mitochondrial Na+/Ca2+ exchanger (NCLX), oxidative phosphorylation (OXPHOS), adenosine triphosphate (ATP), reactive oxigen species (ROS), tricarboxylic acid cycle (TCA), fatty acid oxidation (FAO), Glucose transporter type 4 (GLUT-4), mitochondrial membrane potential (Δψm), cytochrome C (cyt C) (Created with BioRender.com).
Paper: Mitochondrial Function and Dysfunction in Dilated Cardiomyopathy. Daniela Ramaccini, et al. Front Cell Dev Biol. 2020;8:624216. PMC7835522, F4
Pathway figure: Dilated cardiomyopathy
